# Doripenem (USAN/INN)
KEGG drug D03895

[Properties]
* Formula: C15H24N4O6S2
* Exact mass: 420.1137
* Mol weight: 420.51

[Efficacy]
* Antibacterial, Cell wall biosynthesis inhibitor

[Targets]
* penicillin binding protein

[Pathways of the targets]
* Peptidoglycan biosynthesis (ko00550)

[Class]
* Antibacterial
* DG01710  beta-Lactam antibiotic
* DG01713  Penicillin skeleton group
* DG01458  Carbapenem

[Classification]
* Anatomical Therapeutic Chemical (ATC) classification > J ANTIINFECTIVES FOR SYSTEMIC USE > J01 ANTIBACTERIALS FOR SYSTEMIC USE > J01D OTHER BETA-LACTAM ANTIBACTERIALS > J01DH Carbapenems > J01DH04 Doripenem
* Drug groups > Antibacterial > DG01710  beta-Lactam antibiotic > DG01713  Penicillin skeleton group > DG01458  Carbapenem > DG00593  Doripenem
* Antimicrobials > Antibacterials > Cell wall biosynthesis inhibitor, beta-lactam > Carbapenem
* New drug approvals in the USA [br08319.html] > New molecular entities and new therapeutic biological products
* New drug approvals in the USA, Europe and Japan [br08328.html] > Approval dates by FDA, EMA and PMDA

[Comment]
* ATC code: J01DH04
* Chemical structure group: DG00593
* Product (DG00593): D01836<JP>

[Cross-references]
* CAS: 148016-81-3
* PubChem: 17397979
* PDB-CCD: O6P[PDBj]
* LigandBox: D03895
* NIKKAJI: J1.864.558K
